N-(5-amino-2-pyridinyl)-4-trifluoromethylbenzamide
organism not stated, Comparative Toxicogenomics Database, MeSH C550711

N-(5-amino-2-pyridinyl)-4-trifluoromethylbenzamide results in decreased activity of protein:
- PTGS1 (PMID 20185310)
